Pertussis Toxin
Cricetulus griseus, Comparative Toxicogenomics Database, MeSH D037342

Effects on cell and tissue processes:
- Pertussis Toxin inhibits the reaction [3-(2-hydroxy-4-(1,1-dimethylheptyl)phenyl)-4-(3-hydroxypropyl)cyclohexanol inhibits the reaction [Colforsin affects regulation of membrane hyperpolarization]], in CHO Cells (PMID 26398720)
